Relations of Homo sapiens FAM131C in Comparative Toxicogenomics Database, through Pathway Commons

FAM131C is affected by N-methyl-4-phenylpyridinium [PMID 24810058]; Resveratrol [PMID 23557933]; aflatoxin B1 [PMID 27153756]; atrazine [PMID 22378314]; benzo[a]pyrene [PMID 27901495, 30157460]; cisplatin [PMID 27392435]; ethylparaben [PMID 37690743]; lead(0) [PMID 28903495]; niclosamide [PMID 36318118]; rotenone [PMID 29955902]; sunitinib [PMID 31533062].